Enzyme: monacolin J acid methylbutanoate transferase
EC 2.3.1.238
Class: Transferases > Acyltransferases > Transferring groups other than aminoacyl groups
Systematic name: monacolin J acid:(S)-2-methylbutanoyl-[2-methylbutanoate polyketide synthase] (S)-2-methylbutanoate transferase
Also called: LovD

Reaction:
- monacolin J acid + (S)-2-methylbutanoyl-[2-methylbutanoate polyketide synthase] = lovastatin acid + [2-methylbutanoate polyketide synthase]

Reactions in KEGG:
- Monacolin J acid + (S)-2-Methylbutanoyl-[acp] <=> Lovastatin acid + Acyl-carrier protein (R11126)

Substrates:
- monacolin J acid; (S)-2-methylbutanoyl-[2-methylbutanoate polyketide synthase]

Products:
- lovastatin acid; [2-methylbutanoate polyketide synthase]

Pathways:
- Biosynthesis of various other secondary metabolites (map00997)
- Metabolic pathways (map01100)
- Biosynthesis of secondary metabolites (map01110)

Comment:
- The enzyme catalyses the ultimate reaction in the lovastatin biosynthesis pathway of the filamentous fungus Aspergillus terreus.

Orthologs:
- monacolin J acid methylbutanoate transferase (LOVD, K20983)

History:
- EC 2.3.1.238 created 2014

References:
- Kennedy J et al. Modulation of polyketide synthase activity by accessory proteins during lovastatin biosynthesis. Science 284:1368-72 (1999) PMID:10334994
- Xie X et al. Biosynthesis of lovastatin analogs with a broadly specific acyltransferase. Chem Biol 13:1161-9 (2006) PMID:17113998
- Xie X et al. Acyltransferase mediated polyketide release from a fungal megasynthase. J Am Chem Soc 131:8388-9 (2009) PMID:19530726
